Text mining of the figure suggests these Homo sapiens genes: MYD88, TLR7, TLR3, TBK1, IRF3, IRF7, MAVS, MFN1, MFN2, CGAS
Text mining of the figure suggests these Mus musculus genes: Myd88, Tlr7, Tlr3, Tbk1, Irf3, Irf7, Mavs, Mfn1, Mfn2, Cgas

Caption: NF-κB and IRF signaling in response to mosquito-borne flavivirus infection and their antagonism in humans. Following viral infection, human cells recognize pathogen-associated molecular patterns (PAMPs) such as viral RNA through pattern recognition receptors (PRRs) that include membrane-bound TLRs such as TLR-3 and -7 and cytoplasmic members of the RIG-I-like receptor (RLR) family, including RIG-I and melanoma-differentiation-associated protein 5 (MDA5) [,]. In TLR signaling, TLR-3 and -7 detect double-stranded and single-stranded viral RNAs, respectively. Activated TLR-3 and -7 signal through the adaptor proteins Toll/interleukin receptor (TIR)-domain-containing adapter-including interferon (IFN)-β (TRIF) and myeloid differentiation primary response 88 (MyD88), respectively. On the other hand, RLR signaling is activated once double-stranded RNAs (dsRNAs) are sensed by RIG-I and MDA5, which, in turn, allows these receptors to bind the mitochondrial antiviral signaling (MAVS) protein through 14-3-3ε []. In addition, the cytosolic sensor cGAS is able to detect mosquito-borne flaviviruses as they disrupt mitochondrial morphodynamics, leading to the release of mitochondrial DNA that acts as a ligand for the activation of the cGAS-STING pathway [,]. cGAS induces the production of cGAMP which then binds to STING. Taken together, signaling through TRIF, MyD88, MAVS, and STING leads to the activation of different signaling molecules, including receptor-interacting protein (RIP)-1, NF-κB essential modular (NEMO), downstream kinases such as Tumor necrosis factor receptor-associated factor (TRAF) family member-associated NF-κB activator (TANK)-binding kinase 1 (TBK1), I-kappa-B-kinase ε (IKKε), and the IKK-αβγ complex, which subsequently activate transcription factors that include NF-κB, IRF3, and/or IRF7 [,,]. Consequently, NF-κB, IRF3, and/or IRF7 are translocated to the nucleus where they elicit the production and release of proinflammatory cytokines and type I IFN, respectively [,]. However, virus-encoded antagonists of mosquito-borne flaviviruses (DENV in purple, ZIKV in green, WNV in light blue, JEV in orange, YFV in black) are able to block these pathways. See main text for details.
Paper: Innate Immune Antagonism of Mosquito-Borne Flaviviruses in Humans and Mosquitoes. Ahmed M. E. Elrefaey, et al. Viruses. 2021 Nov;13(11):2116. PMC8624719, F1
Pathway figure: Innate Immune Antagonism of Mosquito-Borne Flaviviruses in Humans and Mosquitoes
